EC 7.5.2.10: ABC-type D-xylose transporter

Other names: D-xylose ABC transporter; D-xylose transporting ATPase
Class: Translocases (EC 7.-.-.-) > Catalysing the translocation carbohydrates and their derivatives (EC 7.5.-.-) > Linked to the hydrolysis of a nucleoside triphosphate (EC 7.5.2.-)
Reaction catalysed:
- D-xylose(out) + ATP + H2O = D-xylose(in) + ADP + phosphate + H(+)
Rhea reactions: D-xylose(out) + ATP + H2O = D-xylose(in) + ADP + phosphate + H(+) (RHEA:29899)
Comments:
- ATP-binding cassette (ABC) type transporter, characterized by the presence of two similar ATP-binding domains/proteins and two integral membrane domains/proteins.
- A bacterial enzyme that interacts with an extracytoplasmic substrate binding protein and mediates the high affinity uptake of D-xylose.

Swiss-Prot proteins (33 in 33 organisms):
- Brucella abortus (strain 2308): xylG (Q2YJE7)
- Brucella abortus biovar 1 (strain 9-941): xylG (Q576H3)
- Brucella melitensis biotype 1 (strain ATCC 23456 / CCUG 17765 / NCTC 10094 / 16M): xylG (Q8YDN0)
- Brucella suis biovar 1 (strain 1330): xylG (Q8FUR8)
- Burkholderia ambifaria (strain ATCC BAA-244 / DSM 16087 / CCUG 44356 / LMG 19182 / AMMD) (Burkholderia cepacia (strain AMMD)): xylG (Q0B1U4)
- Burkholderia cenocepacia (strain HI2424): xylG (A0KE53)
- Burkholderia orbicola (strain AU 1054): xylG (Q1BG93)
- Burkholderia thailandensis (strain ATCC 700388 / DSM 13276 / CCUG 48851 / CIP 106301 / E264): xylG (Q2SW38)
- Escherichia coli (strain K12): xylG (P37388)
- Escherichia coli (strain UTI89 / UPEC): xylG (Q1R528)
- Escherichia coli O157:H7: xylG (Q8XDM1)
- Escherichia coli O6:H1 (strain CFT073 / ATCC 700928 / UPEC): xylG (Q8FCE2)
- Escherichia coli O6:K15:H31 (strain 536 / UPEC): xylG (Q0TBN5)
- Geobacillus kaustophilus (strain HTA426): xylG (Q5KYS1)
- Haemophilus influenzae (strain ATCC 51907 / DSM 11121 / KW20 / Rd): xylG (P45046)
- Histophilus somni (strain 129Pt) (Haemophilus somnus): xylG (Q0I348)
- Moorella thermoacetica (strain ATCC 39073 / JCM 9320): xylG (Q2RGX2)
- Paraburkholderia xenovorans (strain LB400): xylG (Q13RB6)
- Pectobacterium atrosepticum (strain SCRI 1043 / ATCC BAA-672) (Erwinia carotovora subsp. atroseptica): xylG (Q6DB03)
- Photobacterium profundum (strain SS9): xylG (Q6LUY1)
- Pseudomonas fluorescens (strain Pf0-1): xylG (Q3KDW2)
- Pseudomonas savastanoi pv. phaseolicola (strain 1448A / Race 6) (Pseudomonas syringae pv. phaseolicola (strain 1448A / Race 6)): xylG (Q48J74)
- Pseudomonas syringae pv. syringae (strain B728a): xylG (Q4ZSF3)
- Pseudomonas syringae pv. tomato (strain ATCC BAA-871 / DC3000): xylG (Q880Z2)
- Ralstonia nicotianae (strain ATCC BAA-1114 / GMI1000) (Ralstonia solanacearum): xylG (Q8XPK6)
- Shigella boydii serotype 4 (strain Sb227): xylG (Q31V51)
- Shigella flexneri: xylG (Q83J33)
- Shigella flexneri serotype 5b (strain 8401): xylG (Q0SY86)
- Thermoanaerobacter pseudethanolicus (strain ATCC 33223 / 39E) (Clostridium thermohydrosulfuricum): xylG (Q6VMN4)
- Yersinia pestis: xylG (Q7CFR2)
- Yersinia pestis bv. Antiqua (strain Antiqua): xylG (Q1C0D5)
- Yersinia pestis bv. Antiqua (strain Nepal516): xylG (Q1CDC0)
- Yersinia pseudotuberculosis serotype I (strain IP32953): xylG (Q663Y5)
